RHEA:67848: (5Z,8Z,11Z,14Z,17Z)-eicosapentaenoate + ATP + CoA = (5Z,8Z,11Z,14Z,17Z)-eicosapentaenoyl-CoA + AMP + diphosphate

Participants:
- (5Z,8Z,11Z,14Z,17Z)-eicosapentaenoate [all-cis-5,8,11,14,17-icosapentaenoate]: CHEBI:58562; formula C20H29O2, charge -1; SMILES CC/C=C\C/C=C\C/C=C\C/C=C\C/C=C\CCCC(=O)[O-]
- ATP [ATP(4−)]: CHEBI:30616; formula C10H12N5O13P3, charge -4; SMILES Nc1ncnc2c1ncn2[C@@H]1O[C@H](COP(=O)([O-])OP(=O)([O-])OP(=O)([O-])[O-])[C@@H](O)[C@H]1O
- CoA [coenzyme A(4−)]: CHEBI:57287; formula C21H32N7O16P3S, charge -4; SMILES CC(C)(COP(=O)([O-])OP(=O)([O-])OC[C@H]1O[C@@H](n2cnc3c(N)ncnc32)[C@H](O)[C@@H]1OP(=O)([O-])[O-])[C@@H](O)C(=O)NCCC(=O)NCCS
- (5Z,8Z,11Z,14Z,17Z)-eicosapentaenoyl-CoA [(5Z,8Z,11Z,14Z,17Z)-icosapentaenoyl-CoA(4−)]: CHEBI:73862; formula C41H60N7O17P3S, charge -4; SMILES CC/C=C\C/C=C\C/C=C\C/C=C\C/C=C\CCCC(=O)SCCNC(=O)CCNC(=O)[C@H](O)C(C)(C)COP(=O)([O-])OP(=O)([O-])OC[C@H]1O[C@@H](n2cnc3c(N)ncnc32)[C@H](O)[C@@H]1OP(=O)([O-])[O-]
- AMP [adenosine 5'-monophosphate(2−)]: CHEBI:456215; formula C10H12N5O7P, charge -2; SMILES Nc1ncnc2c1ncn2[C@@H]1O[C@H](COP(=O)([O-])[O-])[C@@H](O)[C@H]1O
- diphosphate [diphosphate(3−)]: CHEBI:33019; formula HO7P2, charge -3; SMILES O=P([O-])([O-])OP(=O)([O-])O
Reaction SMILES (left to right): CC/C=C\C/C=C\C/C=C\C/C=C\C/C=C\CCCC(=O)[O-].NC1=NC=NC2=C1N=CN2[C@@H]1O[C@H](COP(=O)([O-])OP(=O)([O-])OP(=O)([O-])[O-])[C@@H](O)[C@H]1O.CC(C)(COP(=O)([O-])OP(=O)([O-])OC[C@H]1O[C@@H](N2C=NC3=C2N=CN=C3N)[C@H](O)[C@@H]1OP(=O)([O-])[O-])[C@@H](O)C(=O)NCCC(=O)NCCS>>CC/C=C\C/C=C\C/C=C\C/C=C\C/C=C\CCCC(=O)SCCNC(=O)CCNC(=O)[C@H](O)C(C)(C)COP(=O)([O-])OP(=O)([O-])OC[C@H]1O[C@@H](N2C=NC3=C2N=CN=C3N)[C@H](O)[C@@H]1OP(=O)([O-])[O-].NC1=NC=NC2=C1N=CN2[C@@H]1O[C@H](COP(=O)([O-])[O-])[C@@H](O)[C@H]1O.O=P([O-])([O-])OP(=O)([O-])O
Status: approved, chemically balanced.
Gene Ontology function: GO:0004467 long-chain fatty acid-CoA ligase activity
Cross-references: MetaCyc RXN-12978
Specific form of: a long-chain fatty acid + ATP + CoA = a long-chain fatty acyl-CoA + AMP + diphosphate (RHEA:15421)

Enzymes curated in Swiss-Prot (19 proteins, 7 organisms):
- Homo sapiens (Human): ACSL4, Long-chain-fatty-acid--CoA ligase 4 (O60488; physiological direction left-to-right; experimental; PMID:31061331); ACSL3, Fatty acid CoA ligase Acsl3 (O95573; physiological direction left-to-right; by similarity); ACSL1, Long-chain-fatty-acid--CoA ligase 1 (P33121; physiological direction left-to-right; by similarity); ACSBG1, Long-chain-fatty-acid--CoA ligase ACSBG1 (Q96GR2; physiological direction left-to-right; experimental; PMID:12975357); ACSL5, Long-chain-fatty-acid--CoA ligase 5 (Q9ULC5; physiological direction left-to-right; by similarity)
- Rattus norvegicus (Rat): Acsl4, Long-chain-fatty-acid--CoA ligase 4 (O35547; physiological direction left-to-right; experimental; PMID:9096315); Acsl5, Long-chain-fatty-acid--CoA ligase 5 (O88813; physiological direction left-to-right; curator inference; PMID:9722683); Acsl1, Long-chain-fatty-acid--CoA ligase 1 (P18163; physiological direction left-to-right; by similarity); Acsl3, Fatty acid CoA ligase Acsl3 (Q63151; physiological direction left-to-right; experimental; PMID:8663269); Acsbg1, Long-chain-fatty-acid--CoA ligase ACSBG1 (Q924N5; physiological direction left-to-right; experimental; PMID:11381125)
- Bos taurus (Bovine): ACSBG1, Long-chain-fatty-acid--CoA ligase ACSBG1 (Q2KHW5; physiological direction left-to-right; by similarity)
- Cavia porcellus (Guinea pig): ACSL1, Long-chain-fatty-acid--CoA ligase 1 (Q9JID6; physiological direction left-to-right; by similarity)
- Macaca fascicularis (Crab-eating macaque) (Cynomolgus monkey): ACSBG1, Long-chain-fatty-acid--CoA ligase ACSBG1 (Q4R4P9; physiological direction left-to-right; by similarity)
- Mus musculus (Mouse): Acsl1, Long-chain-fatty-acid--CoA ligase 1 (P41216; physiological direction left-to-right; curator inference; PMID:21245374); Acsl5, Long-chain-fatty-acid--CoA ligase 5 (Q8JZR0; physiological direction left-to-right; by similarity); Acsbg1, Long-chain-fatty-acid--CoA ligase ACSBG1 (Q99PU5; physiological direction left-to-right; by similarity); Acsl3, Fatty acid CoA ligase Acsl3 (Q9CZW4; physiological direction left-to-right; by similarity); Acsl4, Long-chain-fatty-acid--CoA ligase 4 (Q9QUJ7; physiological direction left-to-right; by similarity)
- Pongo abelii (Sumatran orangutan) (Pongo pygmaeus abelii): ACSL3, Fatty acid CoA ligase Acsl3 (Q5R668; physiological direction left-to-right; by similarity)

Literature: PMID:31061331, PMID:8663269
